A KEGG ortholog group

Functional classification:
* KEGG Orthology (KO) > Brite Hierarchies > Protein families: genetic information processing > Chromosome and associated proteins
* Chromosome and associated proteins > Eukaryotic type > Centromeric chromatin formation proteins > Kinetochore proteins > Centromere proteins

This ortholog is centromere protein P.
KEGG ortholog K11508
Symbol: CENPP

Genes in model organisms:
* Homo sapiens (human): CENPP
* Mus musculus (house mouse): Cenpp
* Rattus norvegicus (rat): Cenpp
* Danio rerio (zebrafish): cenpp

References:
* Okada M et al. The CENP-H-I complex is required for the efficient incorporation of newly synthesized CENP-A into centromeres. Nat Cell Biol 8:446-57 (2006) doi:10.1038/ncb1396
